Fructose-1,6-bisphosphatase isozyme 2 (gene FBP2, UniProt O00757, HMDBP00801, locus 9q22.3); also called D-fructose-1,6-bisphosphate 1-phosphohydrolase 2, FBPase 2

Organism: Homo sapiens
Type: enzyme
EC: 3.1.3.11
Location: Cytoplasmic
General function: Involved in phosphoric ester hydrolase activity
Domains: FBPase (PF00316)

Reactions
reaction R00762 (experimental data)
reaction R04780 (experimental data)

Associated metabolites
Phosphate; Water; Beta-D-Fructose 6-phosphate; Fructose 1,6-bisphosphate; Fructose 6-phosphate

Pathways
Fructose and mannose metabolism (map00051); gluconeogenesis; Glycolysis / Gluconeogenesis (map00010); Insulin signaling pathway (map04910); Pentose phosphate pathway (map00030)

Gene Ontology
Biological process: small molecule metabolic process; gluconeogenesis; fructose metabolic process
Cellular component: cytosol
Function: phosphoric ester hydrolase activity; hydrolase activity; catalytic activity; hydrolase activity, acting on ester bonds
Molecular function: fructose-2,6-bisphosphate 2-phosphatase activity; fructose 1,6-bisphosphate 1-phosphatase activity; metal ion binding
Process: metabolic process; carbohydrate metabolic process; primary metabolic process

References
PMID 15489334, PMID 15164053, PMID 18083107, PMID 9678974, PMID 16213487